MNXR96391: Fatty acid biosynthesis (n-C16:1)

Reaction: 6 CO2 (MNXM13) + 13 NADP(+) (MNXM5) + 6 acyl carrier protein + Cis-hexadec-9-enoyl-[acyl-carrier protein] (n-C16:1) (MNXM89949) + 7 H2O (WATER) = acetoacetyl-[acp] (MNXM727386) + 6 carboxyacetyl-[acyl-carrier protein] (MNXM731937) + 13 NADPH (MNXM738702)
Not balanced or not checked.
Compounds:
- CO2 (MNXM13; chebi:16526), CO2, charge 0, SMILES O=C=O
- NADP(+) (MNXM5; chebi:58349), C21H25N7O17P3, charge -3, SMILES NC(=O)C1=CC=C[N+]([C@@H]2O[C@H](COP(=O)([O-])OP(=O)([O-])OC[C@H]3O[C@@H](N4C=NC5=C4N=CN=C5N)[C@H](OP(=O)([O-])[O-])[C@@H]3O)[C@@H](O)[C@H]2O)=C1
- acyl carrier protein (named as in the source reaction)
- Cis-hexadec-9-enoyl-[acyl-carrier protein] (n-C16:1) (MNXM89949; biggM:hdeACP), C27H49N2O8PS*, charge -1, SMILES [*]OP(=O)([O-])OCC(C)(C)C(O)C(=O)NCCC(=O)NCCSC(=O)CCCCCCCC=CCCCCCC
- H2O (WATER; mnx:WATER), H2O, charge 0, SMILES [H]O[H]
- acetoacetyl-[acp] (MNXM727386; chebi:2393), C4H5O2S*, charge 0, SMILES [*]SC(=O)CC(C)=O
- carboxyacetyl-[acyl-carrier protein] (MNXM731937; chebi:17330), C3H3O3S*, charge 0, SMILES [*]SC(=O)CC(=O)O
- NADPH (MNXM738702; chebi:57783), C21H26N7O17P3, charge -4, SMILES NC(=O)C1=CN([C@@H]2O[C@H](COP(=O)([O-])OP(=O)([O-])OC[C@H]3O[C@@H](N4C=NC5=C4N=CN=C5N)[C@H](OP(=O)([O-])[O-])[C@@H]3O)[C@@H](O)[C@H]2O)C=CC1

The same reaction in each source database:
- BiGG C161SN (Fatty acid biosynthesis (n-C16:1)): 6 Acyl carrier protein + 6 CO2 CO2 + 7 H2O H2O + Cis-hexadec-9-enoyl-[acyl-carrier protein] (n-C16:1) + 13 Nicotinamide adenine dinucleotide phosphate = Acetoacetyl-ACP + 19 H+ + 6 Malonyl-[acyl-carrier protein] + 13 Nicotinamide adenine dinucleotide phosphate - reduced
